# VIPR2
Organism: Homo sapiens
Protein name: Vasoactive intestinal polypeptide receptor 2

Ligands in cell-cell communication lists:
- VIP (VIP peptides): listed by Baccin 2019 (via LIANA), CellCall (via LIANA), CellChatDB (via LIANA), CellChatDB v2, CellPhoneDB (via LIANA), CellPhoneDB v5, CellTalkDB, Cellinker (via LIANA), ConnectomeDB2025, EMBRACE (via LIANA), Guide to Pharmacology (via LIANA), HPMR (via LIANA), LIANA consensus, LRdb, NeuronChatDB, NicheNet v1, NicheNet v2, OmniPath ligrecextra, Pavlicev 2017, Qiao 2014, Ramilowski 2015, connectomeDB2020, iTALK; VIP signalling; secreted signaling; KEGG: hsa04080; Signaling by Vasoactive Intestinal Peptide; ligand-receptor; Neuropeptide; secreted ligand; literature supported; stimulation; PMID 16930633, 12220741, 10801840, 9454823, 9928018, 10570056, 11931347, 9437714, 9152366, 9726637, 8146174, 12488235
- ADCYAP1 (Pituitary adenylate cyclase-activating polypeptide): listed by Baccin 2019 (via LIANA), CellCall (via LIANA), CellPhoneDB (via LIANA), CellPhoneDB v5, CellTalkDB, Cellinker (via LIANA), ConnectomeDB2025, EMBRACE (via LIANA), Guide to Pharmacology (via LIANA), ICELLNET v2, LIANA consensus, LRdb, NeuronChatDB, NicheNet v1, NicheNet v2, OmniPath ligrecextra, Pavlicev 2017, Qiao 2014, Ramilowski 2015, connectomeDB2020, iTALK; Signaling by Pituitary adenylate; ligand-receptor; Neuropeptide; secreted ligand; literature supported; stimulation; PMID 16930633, 11978642, 9928018, 11931347, 8146174, 35477937, 12488235
- SCT (Secretin): listed by Baccin 2019 (via LIANA), CellPhoneDB v5, CellTalkDB, LIANA consensus, LRdb, NicheNet v1, NicheNet v2, OmniPath ligrecextra, Pavlicev 2017, Ramilowski 2015, connectomeDB2020, iTALK; Signaling by Secretin; ligand-receptor; secreted ligand; literature supported; PMID 9437714
- VEGFC (Vascular endothelial growth factor C): listed by Cellinker (via LIANA), EMBRACE (via LIANA), HPMR (via LIANA), LIANA consensus, LRdb, NicheNet v1, NicheNet v2, OmniPath ligrecextra, Ramilowski 2015, connectomeDB2020, iTALK; secreted ligand; literature supported; stimulation; growth factor; PMID 12881528
- GHRH (Somatoliberin): listed by CellChatDB (via LIANA), CellChatDB v2, Cellinker (via LIANA), LIANA consensus, NicheNet v1, NicheNet v2, Pavlicev 2017; GHRH signalling; secreted signaling; predicted; PMID 10655511
- ADM (Pro-adrenomedullin): listed by NicheNet v1; predicted
- ADM2 (Protein ADM2): listed by NicheNet v1; predicted
- APP (Amyloid-beta precursor protein): listed by NicheNet v1; predicted
- AVP (Vasopressin-neurophysin 2-copeptin): listed by NicheNet v1; predicted
- CALCA (Calcitonin gene-related peptide 1): listed by NicheNet v1; predicted
- CALCB (Calcitonin gene-related peptide 2): listed by NicheNet v1; predicted
- CGA (Glycoprotein hormones alpha chain): listed by NicheNet v1; predicted
- CRH (Corticotropin-releasing hormone): listed by NicheNet v1; predicted
- FSHB (Follitropin subunit beta): listed by NicheNet v1; predicted
- GCG (Pro-glucagon): listed by NicheNet v1; predicted
- GIP (Gastric inhibitory polypeptide): listed by NicheNet v1; predicted
- IAPP (Islet amyloid polypeptide): listed by NicheNet v1; predicted
- INSL3 (Insulin-like 3): listed by NicheNet v1; predicted
- LHB (Lutropin subunit beta): listed by NicheNet v1; predicted
- NPS (Neuropeptide S): listed by NicheNet v1; predicted
- POMC (Pro-opiomelanocortin): listed by NicheNet v1; predicted
- PTH (Parathyroid hormone): listed by NicheNet v1; predicted
- PTH2 (Tuberoinfundibular peptide of 39 residues): listed by NicheNet v1; predicted
- PTHLH (Parathyroid hormone-related protein): listed by NicheNet v1; predicted
- RLN1 (Prorelaxin H1): listed by NicheNet v1; predicted
- RLN2 (Prorelaxin H2): listed by NicheNet v1; predicted
- RLN3 (Relaxin-3): listed by NicheNet v1; predicted
- TSHB (Thyrotropin subunit beta): listed by NicheNet v1; predicted